# CYB5B
Organism: Homo sapiens
Identifier: O43169
Protein name: Cytochrome b5 type B

Regulation collected from pathway and interaction resources:
FOXP3 (Forkhead box protein P3) regulates transcription of CYB5B [HTRIdb; PMID 20554955]
Binding partners, no direction known: MFSD5 [HuRI, IntAct; PMID 32296183]

Intercellular roles and location: intracellular, transmembrane